diploterol and cycloartenol biosynthesis (MetaCyc pathway)

5 reactions in ModelSEED biochemistry, ordered through shared intermediates.

1. NADPH + O2 + H+ + Supraene => H2O + NADP + Squalene 2,3-oxide
  squalene,NADPH:oxygen oxidoreductase (2,3-epoxidizing), rxn02063; EC 1.14.13.132, 1.14.99.7
2. Squalene 2,3-oxide <=> Cycloartenol
  (S)-2,3-Epoxysqualene mutase (cyclizing, cycloartenol-forming), rxn02291; EC 5.4.99.8
3. Supraene => Diploptene
  squalene mutase (cyclizing), rxn05070; EC 5.4.99.17
4. H2O + Supraene => 22-Hopanol
  squalene mutase (cyclizing), rxn05071; EC 4.2.1.129
5. O2 + Supraene + Reduced flavin <=> H2O + Flavin
  unnamed reaction, rxn48558; EC 1.14.14.17

Classes: Triterpenoid Biosynthesis; Terpenoid Biosynthesis; Secondary Metabolite Biosynthesis